An enzyme class
Reactions measured:
- ATP + D-Ribose <-> ADP + D-Ribose 5-phosphate
- ADP + 2-Deoxy-D-ribose 5-phosphate <-> ATP + 2-Deoxy-D-ribose
- ATP + D-Fructose <-> ADP + D-Fructose 6-phosphate
- ATP + D-Galactose <-> ADP + D-Galactose 6-phosphate
- ATP + D-Xylose <-> ADP + D-Xylose 1-phosphate
- ATP + D-Arabinose <-> ADP + D-Arabinose 5-phosphate

EC 2.7.1.15, ribokinase (SABIO-RK enzyme)
Other names: ATP:D-ribose 5-phosphotransferase; deoxyribokinase; ribokinase (phosphorylating); D-ribokinase
Class: Transferases > Transferring phosphorous-containing groups > Phosphotransferases with an alcohol group as acceptor